Organism: Mus musculus
Source: PhosphoSitePlus regulatory sites

Modified sites with a known effect (2):
- S144 phosphorylation: FGIYRKKsTDEPSEK | domain FBPase | function: molecular association, regulation | process: carcinogenesis, induced; cell motility, induced; cell growth, induced; transcription, induced; signaling pathway regulation | protein binding: CHIP (disrupted); NFkB-p65 (disrupted) | note: induces NFKB binding to DNA, regulates NFKB pathway | PMID 32754266
- S271 phosphorylation: LYPANKKsPSGKLRL | domain FBPase_C | function: protein degradation; ubiquitination | process: carcinogenesis, induced; cell growth, induced | PMID 36237339

Protein: Fbp1 (fructose bisphosphatase 1)
Protein type: Carbohydrate Metabolism - fructose and mannose; Carbohydrate Metabolism - glycolysis and gluconeogenesis; Carbohydrate Metabolism - pentose phosphate pathway; EC 3.1.3.11; Mitochondrial; Phosphatase (non-protein)
UniProt: Q9QXD6
